A KEGG ortholog group

[Diseases]
- Infantile hypotonia with psychomotor retardation and characteristic facies (H01922)

[Functional classification]
- KEGG Orthology (KO) > Brite Hierarchies > Protein families: metabolism > Protein kinases
- KEGG Orthology (KO) > Brite Hierarchies > Protein families: genetic information processing > Membrane trafficking
- Protein kinases > Serine/threonine kinases: Other > TBCK family
- Membrane trafficking > Endosome - Lysosome transport > Rab GTPases and associated proteins > FERRY complex

The ortholog described above: TBC domain-containing protein kinase-like protein
KEGG ortholog K17544
Symbol: TBCK

[Genes in model organisms]
- Homo sapiens (human): TBCK
- Mus musculus (house mouse): Tbck
- Drosophila melanogaster (fruit fly): CG4041
- Caenorhabditis elegans (nematode): tbck-1
- Rattus norvegicus (rat): Tbck
- Danio rerio (zebrafish): tbck

[References]
- Ishibashi K et al. Identification and characterization of a novel Tre-2/Bub2/Cdc16 (TBC) protein that possesses Rab3A-GAP activity. Genes Cells 14:41-52 (2009) doi:10.1111/j.1365-2443.2008.01251.x
